Target: TIMM22
Organism: Homo sapiens
Identifier: Q9Y584
Protein name: Mitochondrial import inner membrane translocase subunit Tim22

Regulation collected from pathway and interaction resources:
AR (Androgen receptor) regulates transcription of TIMM22 [HTRIdb; PMID 20610535]
Binding partners, no direction known: TIMM10 [HINT, SPIKE; PMID 14726512, 32901109, 17145710]; TIMM9 [HINT, SPIKE; PMID 14726512, 32901109, 17145710]

Intercellular roles and location: intracellular, transmembrane